Polysorbates
Canis lupus familiaris, Comparative Toxicogenomics Database, MeSH D011136

Effects on cell and tissue processes:
- [Amiodarone co-treated with Polysorbates] results in increased vasodilation, in Coronary Vessels, Endothelium (PMID 15868001)
- Indomethacin inhibits the reaction [[Amiodarone co-treated with Polysorbates] results in increased vasodilation], in Coronary Vessels, Endothelium (PMID 15868001)
